Ksr2: innate immunity interactions
Curated in InnateDB. Organism: Mus musculus.

Complex of 3 interactors (physical association). anti bait coimmunoprecipitation, brain, PMID 17174095